MNXR106466: protoheme,NADPH---hemoprotein reductase:oxygen oxidoreductase (alpha-methene-oxidizing, hydroxylating)

Reaction: Fe(2+) (MNXM1370983) + biliverdin IXalpha (MNXM416) + CO (MNXM726637) + 3 [Oxidized NADPH---hemoprotein reductase] (MNXM729103) + 3 H2O (WATER) = heme b (MNXM249) + 3 [Reduced NADPH---hemoprotein reductase] (MNXM728239) + 3 O2 (MNXM735438)
Not balanced or not checked.
Compounds:
- Fe(2+) (MNXM1370983; chebi:29033), Fe, charge 2, SMILES [Fe+2]
- biliverdin IXalpha (MNXM416; chebi:57991), C33H32N4O6, charge -2, SMILES C=CC1=C(C)/C(=C/C2=N/C(=C\C3=C(CCC(=O)[O-])C(C)=C(/C=C4\NC(=O)C(C)=C4C=C)N3)C(CCC(=O)[O-])=C2C)NC1=O
- CO (MNXM726637; chebi:17245), CO, charge 0, SMILES [C-]#[O+]
- [Oxidized NADPH---hemoprotein reductase] (MNXM729103; keggC:C03161)
- H2O (WATER; mnx:WATER), H2O, charge 0, SMILES [H]O[H]
- heme b (MNXM249; chebi:60344), C34H30FeN4O4, charge -2, SMILES C=CC1=C(C)C2=CC3=C(C=C)C(C)=C4C=C5C(C)=C(CCC(=O)[O-])C6=[N+]5[Fe-2]5(N7C(=CC1=[N+]25)C(C)=C(CCC(=O)[O-])C7=C6)N43
- [Reduced NADPH---hemoprotein reductase] (MNXM728239; keggC:C03024)
- O2 (MNXM735438; chebi:15379), O2, charge 0, SMILES O=O
EC numbers: 1.14.14.18 (heme oxygenase (biliverdin-producing))

The same reaction in each source database:
- KEGG R00311 (protoheme,NADPH---hemoprotein reductase:oxygen oxidoreductase (alpha-methene-oxidizing, hydroxylating)): Heme + 3 [Reduced NADPH---hemoprotein reductase] + 3 Oxygen <=> Biliverdin + CO + Fe2+ + 3 [Oxidized NADPH---hemoprotein reductase] + 3 H2O
